Caption: Structure of the mitochondrial OXPHOS system and cristae membrane illustrating a proton transfer pathway. (A) The cluster of components of the OXPHOS system at the bend of crista of heart mitochondria [55]. Yellow—ATP synthase dimers, blue—complex I, purple—complex III dimers, green—complex IV, and gray—lipid membrane. (B) A dedicated direction of proton transfer between rows of proton pumps and ATP synthases. (C) Schematic reconstruction of the cluster in the OXPHOS system on the membrane fold and a pathway of the lateral transfer of protons from the respirasome to ATP synthase. The area of increased curvature of the membrane is enriched with CL molecules. The figure was reprinted from [11]. The blue color in Figure 7 depicts structures related to the electron transport; yellow color depicts structures related to ATP synthase
Paper: Rethinking Human Energy Metabolism. Alexander Panov, et al. Curr Issues Mol Biol. 2026 Feb;48(2). PMC12939201, F7
Pathway figure: Structure of the mitochondrial OXPHOS system and cristae membrane illustrating a proton transfer pathway
